Pathway figure: Participation of glucose in NADPH oxidase-mediated superoxide generation
Paper: NADPH OXIDASE IN STROKE AND CEREBROVASCULAR DISEASE. Xian Nan Tang, et al. Neurol Res. ;34(4):338-345. PMC3645888, Figure
Candidate Homo sapiens genes, from OCR of the figure and alias matching: CYBA, NCF4, CYBB, NOX3, NCF2, RAC1, NOX1, NOX4, NOX5, DUOX1, DUOX2, NCF1

Caption: Participation of glucose in NADPH oxidase-mediated superoxide generation. A proposed scheme of how glucose during the reperfusion phase of stroke may contribute to oxidative stress via NADPH oxidase. As glucose is metabolized through the hexose monophosphate shunt, it generates NADPH. In the presence of activating stimuli, such as ischemia and other pro-inflammatory signals, NADPH oxidase is activated and through electron transfer, generates superoxide (O2·−). Superoxide can then lead to a variety of injurious downstream processes including blood brain barrier (BBB) disruption, edema formation, brain hemorrhage, further inflammatory signaling and cell death). This pathway is blocked by 6-aminonicotinamide (6-AN) or apocynin at the sites shown. Apocynin, by virtue of its ability to inhibit NADPH oxidase activation, has been shown limit damage and complications of experimental stroke.
